Organism: Janthinobacterium sp. (strain Marseille) (Minibacterium massiliensis)

Member: Elongation factor P, gene efp (mma_1126), UniProt A6SX19
  Location: Cytoplasm
  Function: Involved in peptide bond synthesis. Stimulates efficient translation and peptide-bond synthesis on native or reconstituted 70S ribosomes in vitro. Probably functions indirectly by altering the affinity of the ribosome for aminoacyl-tRNA, thus increasing their reactivity as acceptors for peptidyl transferase.
  Evidence for the pathway: by sequence model

Pathway: polypeptide chain elongation (protein biosynthesis) in Janthinobacterium sp. (strain Marseille) (Minibacterium massiliensis).
